TCO89 (SGD:S000006101)
GO-CAM causal activity model. Organism: Saccharomyces cerevisiae S288C.

Annotated activities:
- TCO89 acts in regulation of cell growth [physical interaction: PMID 14736892]
- TCO89 acts in response to salt stress [mutant phenotype: PMID 17298473]
- TCO89 has no recorded molecular function [no data found: GO_REF:0000015]
- TCO89 acts in glycerol metabolic process [mutant phenotype: PMID 10931309]
- TCO89 acts in fungal-type cell wall organization [mutant phenotype: PMID 14736892]
Other statements:
- TCO89 (located in fungal-type vacuole membrane) [high throughput direct assay: PMID 14562095]
- TCO89 (part of TORC1 complex) [physical interaction: PMID 14736892]